Caption: HK, CAMP, ENO2 were high regulated and promote the glycolysis, glucocorticoid resistance, and cell growth processing under hypoxia. The pathway was visualized by the adobe illustrator software.
Paper: Transcriptome and Metabolome Integration Provides New Insights Into the Regulatory Networks of Tibetan Pig Alveolar Type II Epithelial Cells in Response to Hypoxia. Yanan Yang, et al. Front Genet. 2022;13:812411. PMC8814526, F7
Pathway figure: Transcriptome and Metabolome Integration Provides New Insights Into the Regulatory Networks of Tibetan Pig Alveolar Type II Epithelial Cells in Response to Hypoxia
